Relations of Homo sapiens POLH-AS1 in Comparative Toxicogenomics Database, through Pathway Commons
This database curates links between chemicals and genes. Its gene-to-gene pairs are inferred by rule, often only because both genes are linked to the same chemical, so the cited papers may not show a direct effect.

POLH-AS1 controls expression of POLH [PMID 33656867].
POLH-AS1 is affected by hydroxyl [PMID 33656867]; ozone [PMID 33656867].